Pathway figure: Subtype-specific G protein coupling and function of B1 AR and B2 AR in cardiac myocytes
Paper: β2 AR Agonists in Treatment of Chronic Heart Failure: Long Path to Translation. Mark I. Talan, et al. J Mol Cell Cardiol. ;51(4):529-533. PMC3051013, Figure 1
Candidate Homo sapiens genes, from OCR of the figure and alias matching: ADRB2, PIK3R4, GUCY2D, PRKACA, PRKAR2B, AKT2, PIK3CG, PIK3R3, PIK3R5, ADCY2, AKT1, PIK3R6, ADCY5, PRKAR2A, ADCY9, ADCY4, GRK2, ADCY8, ADCY1, PIK3CA, PRKACB, AKT3, PRKAR1B, ADCY7, PLB1, ADCY10, ADCY6, PRKAR1A, PIK3CD, ADCY3, PRKACG, PIK3CB

Caption: Subtype-specific G protein coupling and function of β1 AR and β2 AR in cardiac myocytes. β2 AR has dual coupling to Gs and Gi, which activates cell survival signals by the Gs-cAMP-PKA-Akt pathway and the Gi-Gbg-PI3K-Akt pathway, respectively. In contrast, β1AR couples exclusively to Gs, which activates PKA-independent, CaMKII-mediated apoptotic signaling. (ECC: excitation-contraction coupling).
